Reaction: Phosphatidylcholine(18:1(9Z)/18:1(9Z)) (MNXM1093776) + H2O (WATER) = 1,2-dioctadec-9-enoyl-sn-glycerol 3-phosphate (MNXM147355) + choline (MNXM90)
Not balanced or not checked.
Compounds:
- Phosphatidylcholine(18:1(9Z)/18:1(9Z)) (MNXM1093776; biggM:pc181_9)
- H2O (WATER; mnx:WATER), H2O, charge 0, SMILES [H]O[H]
- 1,2-dioctadec-9-enoyl-sn-glycerol 3-phosphate (MNXM147355; biggM:pa181_9)
- choline (MNXM90; chebi:15354), C5H14NO, charge 1, SMILES C[N+](C)(C)CCO

The same reaction in each source database:
- BiGG: Choline C5H14NO + H+ + 1,2-dioctadec-9-enoyl-sn-glycerol 3-phosphate = H2O H2O + Phosphatidylcholine(18:1(9Z)/18:1(9Z))

Names: Phospholipase D (18:1(9Z)/18:1(9Z)) (phosphatidylcholine)

Source identifiers: BiGG PLDPC_OLE_OLE_c
MetaNetX MNXR162155
